Organism: Mycobacterium tuberculosis (strain CDC 1551 / Oshkosh)

Sub-pathway: L-tryptophan from chorismate
Step 1 of 5: Anthranilate synthase component 1, gene trpE (MT1644), UniProt P9WFX2, EC 4.1.3.27
  chorismate + L-glutamine = anthranilate + pyruvate + L-glutamate + H(+) [RHEA:21732]
  Cofactors: Mg(2+)
  Regulation: Feedback inhibited by tryptophan.
Step 1 of 5: Anthranilate synthase component 2, gene trpG (MT0016), UniProt P9WN34, EC 4.1.3.27
  chorismate + L-glutamine = anthranilate + pyruvate + L-glutamate + H(+) [RHEA:21732]
Step 2 of 5: Anthranilate phosphoribosyltransferase, gene trpD (MT2248), UniProt P9WFX4, EC 2.4.2.18
  N-(5-phospho-beta-D-ribosyl)anthranilate + diphosphate = 5-phospho-alpha-D-ribose 1-diphosphate + anthranilate [RHEA:11768]
  Cofactors: Mg(2+)
  Evidence for the pathway: by sequence model
Step 3 of 5: Phosphoribosyl isomerase A, gene priA (MT1639), UniProt P9WMM4, EC 5.3.1.16, 5.3.1.24
  1-(5-phospho-beta-D-ribosyl)-5-[(5-phospho-beta-D-ribosylamino)methylideneamino]imidazole-4-carboxamide = 5-[(5-phospho-1-deoxy-D-ribulos-1-ylimino)methylamino]-1-(5-phospho-beta-D-ribosyl)imidazole-4-carboxamide [RHEA:15469]
  N-(5-phospho-beta-D-ribosyl)anthranilate = 1-(2-carboxyphenylamino)-1-deoxy-D-ribulose 5-phosphate [RHEA:21540]
  Location: Cytoplasm
  Function: Involved in both the histidine and tryptophan biosynthetic pathways.
Step 4 of 5: Indole-3-glycerol phosphate synthase, gene trpC (MT1646), UniProt P9WFX6, EC 4.1.1.48
  1-(2-carboxyphenylamino)-1-deoxy-D-ribulose 5-phosphate + H(+) = (1S,2R)-1-C-(indol-3-yl)glycerol 3-phosphate + CO2 + H2O [RHEA:23476]
Step 5 of 5: Tryptophan synthase alpha chain, gene trpA (MT1648), UniProt P9WFY0, EC 4.2.1.20
  (1S,2R)-1-C-(indol-3-yl)glycerol 3-phosphate + L-serine = D-glyceraldehyde 3-phosphate + L-tryptophan + H2O [RHEA:10532]
  Evidence for the pathway: by sequence model
Step 5 of 5: Tryptophan synthase beta chain, gene trpB (MT1647), UniProt P9WFX8, EC 4.2.1.20
  (1S,2R)-1-C-(indol-3-yl)glycerol 3-phosphate + L-serine = D-glyceraldehyde 3-phosphate + L-tryptophan + H2O [RHEA:10532]
  Cofactors: pyridoxal 5'-phosphate

Pathway: L-tryptophan biosynthesis (amino-acid biosynthesis) in Mycobacterium tuberculosis (strain CDC 1551 / Oshkosh).
